Ribonucleoside-Monophosphates (cpd28108) in ModelSEED biochemistry

formula C5H8O7PR, charge -2; SMILES *[C@@H]1O[C@H](COP(=O)([O-])[O-])[C@@H](O)[C@H]1O

Synonyms: a 5'-ribonucleotide; a ribonucleoside 5'-monophosphate

MetaCyc Ribonucleoside-Monophosphates

Formed in:
- H2O + ssRNAs <=> Ribonucleoside-Monophosphates (rxn17825, EC 3.1.26.1)
- CPD0-2351 <=> CPD0-2354 + Ribonucleoside-Monophosphates (rxn26074, EC 3.1.13.1)
- CPD0-2352 <=> CPD0-2354 + Ribonucleoside-Monophosphates (rxn26406, EC 3.1.13.5)
- H2O + Single-Stranded-DNAs <=> Ribonucleoside-Monophosphates + SS-Oligodeoxyribonucleotides (rxn46899, EC 3.1.11.6)
- H2O + ssRNAs <=> 2 Ribonucleoside-Monophosphates (rxn47291)
- H2O + CPD0-2351 <=> CPD0-2354 + Ribonucleoside-Monophosphates (rxn47427)
Consumed in:
- H2O + Ribonucleoside-Monophosphates <=> Phosphate + Ribonucleosides (rxn18968, EC 3.1.3.5)